Blmh (MGI:MGI:1345186)
Organism: Mus musculus
Type: Gene Ontology causal activity model

Annotated activities:
- Blmh acts causally upstream of or within response to xenobiotic stimulus [mutant phenotype: PMID 10200322]
- Blmh acts causally upstream of or within response to toxic substance [mutant phenotype: PMID 10200322]
- Blmh has peptidase activity [mutant phenotype: PMID 10200322]